Casini2022 - Methanothermobacter marburgensis Marburg (BioModels MODEL2211290003): Amino Acids (Histidine)
Organism: Methanothermobacter marburgensis str. Marburg
11 reactions and 11 genes.

1. hisG: ATP phosphoribosyltransferase, EC 2.4.2.17
   ATP + 5-Phospho-alpha-D-ribose 1-diphosphate -> Diphosphate + 1-(5-Phosphoribosyl)-ATP, Phosphoribosyl-ATP + Intracellular proton, H+_c  (cytosol)
   Genes: ISG34_00450 or ISG34_02825

2. HisA: 1-(5-phosphoribosyl)-5-[(5-phosphoribosylamino)methylideneamino] imidazole-4-carboxamide isomerase, EC 5.3.1.16
   5-(5-Phospho-D-ribosylaminoformimino)-1-(5-phosphoribosyl)-imidazole-4-carboxamide + Intracellular proton, H+_c <-> phosphoribulosylformimino-AICAR-phosphate, 5-[(5-phospho-1-deoxyribulos-1-ylamino)methylideneamino]-1-(5-phosphoribosyl)imidazole-4-carboxamide  (cytosol)
   Genes: ISG34_06100 or ISG34_05190

3. HisHF: Imidazole-glycerol-3-phosphate synthase, EC 4.3.2.10
   L-Glutamine + phosphoribulosylformimino-AICAR-phosphate, 5-[(5-phospho-1-deoxyribulos-1-ylamino)methylideneamino]-1-(5-phosphoribosyl)imidazole-4-carboxamide <-> Aicar, 5-Amino-1-(5-Phospho-D-ribosyl)imidazole-4-carboxamide + D-erythro-1-(Imidazol-4-yl)glycerol 3-phosphate, D-erythro-imidazole-glycerol-phosphate + L-Glutamate + 2 Intracellular proton, H+_c  (cytosol)
   Genes: ISG34_00530 and ISG34_08510

4. HisB: Imidazoleglycerol-phosphate dehydratase, EC 4.2.1.19
   D-erythro-1-(Imidazol-4-yl)glycerol 3-phosphate, D-erythro-imidazole-glycerol-phosphate -> H2O + imidazole acetol-phosphate, 3-(Imidazol-4-yl)-2-oxopropyl phosphate  (cytosol)
   Genes: ISG34_00260

5. HisC: Histidinol-phosphate transaminase, EC 2.6.1.9
   L-Glutamate + imidazole acetol-phosphate, 3-(Imidazol-4-yl)-2-oxopropyl phosphate <-> 2-Oxoglutarate + L-Histidinol phosphate  (cytosol)
   Genes: ISG34_00855

6. Histidinol-phosphatase, EC 3.1.3.15
   H2O + L-Histidinol phosphate <-> L-Histidinol + Phosphate  (cytosol)
   Genes: ISG34_00260

7. Histidinol dehydrogenase step (Histidinal forming), EC 1.1.1.23
   L-Histidinol + NAD+ <-> Intracellular proton, H+_c + NADH + L-histidinal  (cytosol)
   Genes: ISG34_03350

8. Histidinol dehydrogenase (histidine forming), EC 1.1.1.23
   H2O + NAD+ + L-histidinal <-> 2 Intracellular proton, H+_c + L-Histidine, glyoxaline-5-alanine + NADH  (cytosol)
   Genes: ISG34_03350

9. Histidinol dehydrogenase (sum), EC 1.1.1.23
   H2O + L-Histidinol + 2 NAD+ <-> 3 Intracellular proton, H+_c + L-Histidine, glyoxaline-5-alanine + 2 NADH  (cytosol)
   Genes: ISG34_03350

10. HisE: Phosphoribosyl-ATP pyrophosphatase, EC 3.6.1.31
   H2O + 1-(5-Phosphoribosyl)-ATP, Phosphoribosyl-ATP -> 2 Intracellular proton, H+_c + Diphosphate + 1-(5-Phosphoribosyl)-AMP, phosphoribosyl-AMP  (cytosol)
   Genes: ISG34_08230

11. HisI: Phosphoribosyl-AMP cyclohydrolase, EC 3.5.4.19
   H2O + 1-(5-Phosphoribosyl)-AMP, phosphoribosyl-AMP <-> 5-(5-Phospho-D-ribosylaminoformimino)-1-(5-phosphoribosyl)-imidazole-4-carboxamide  (cytosol)
   Genes: ISG34_03455

Genes: ISG34_00450, ISG34_02825, ISG34_08230, ISG34_03455, ISG34_06100, ISG34_05190, ISG34_00530, ISG34_08510, ISG34_00260, ISG34_00855, ISG34_03350